# ERI1, Eri1p (Saccharomyces cerevisiae S288c)

Lipid-related gene in the LIPID MAPS Proteome Database (LMP006885). Gene ID 856008. UniProt P62651.

Synonyms: RIN1
Disruption Phenotype: Defects cause hyperactive Ras phenotypes, probably due to diminished GPI-anchor protein production. {ECO:0000269 PubMed:12832483}.
Function: Probable component of the GPI-GlcNAc transferase (GPI- GnT) complex in the endoplasmic reticulum, a complex that catalyzes transfer of GlcNAc from UDP-GlcNAc to an acceptor phosphatidylinositol, the first step in the production of GPI- anchors for cell surface proteins. Ras may inhibit the enzyme activity of the GPI-GnT complex via the association between ERI1 and RAS2. {ECO:0000269 PubMed:12832483, ECO:0000269 PubMed:15163411}.
Pathway: Glycolipid biosynthesis; glycosylphosphatidylinositol- anchor biosynthesis.
Subcellular Location: Endoplasmic reticulum membrane {ECO:0000269 PubMed:12832483}; Multi-pass membrane protein {ECO:0000269 PubMed:12832483}.
Subunit: Interacts with GTP-bound RAS2 in an effector loop- dependent manner. Interacts with GPI2, suggesting that it is a component of the GPI-GnT complex, probably composed of GPI1, GPI2, GPI3, GPI15 and ERI1. {ECO:0000269 PubMed:12832483, ECO:0000269 PubMed:15163411}.
KEGG pathways: Glycosylphosphatidylinositol(GPI)-anchor biosynthesis; Metabolic pathways
GO function: GTPase inhibitor activity (IPI)
GO process: GPI anchor biosynthetic process (IMP); negative regulation of catalytic activity (IPI); Ras protein signal transduction (IMP)
GO component: endoplasmic reticulum membrane (IDA); glycosylphosphatidylinositol-N-acetylglucosaminyltransferase (GPI-GnT) complex (IPI); integral component of membrane (IEA)